Selenocysteinyl-tRNA(Sec) biosynthesis in Streptococcus pneumoniae (strain Hungary19A-6)

Class: Aminoacyl-tRNA biosynthesis

Sub-pathway: L-seryl-tRNA(Sec) from L-serine and tRNA(Sec)
Step 1 of 1: Serine--tRNA ligase, gene serS (SPH_0519), UniProt B1I9K5, EC 6.1.1.11
  tRNA(Ser) + L-serine + ATP = L-seryl-tRNA(Ser) + AMP + diphosphate + H(+) [RHEA:12292]
  tRNA(Sec) + L-serine + ATP = L-seryl-tRNA(Sec) + AMP + diphosphate + H(+) [RHEA:42580]
  Location: Cytoplasm
  Evidence for the pathway: by sequence model
